MNXR199152: reaction in the MetaNetX namespace

Reaction: luteolin = (S)-eriodictyol
Not balanced or not checked.

The same reaction in each source database:
- KEGG R13069: Luteolin <=> Eriodictyol
